Caption: Proposed mechanism by which G6P accumulation regulates load‐induced mTOR activation and ER stress. The intersections of the metabolic pathway of glucose transport and phosphorylation with the molecular signaling pathways addressed in the study are shown. We propose that rapamycin (mTOR inhibition), metformin (AMPK activation), phenylbutyrate (ER stress relief), or LVAD (mechanical unloading) protect the heart from metabolic stress at high workload. G6P indicates glucose‐6‐phosphate; mTOR, mammalian target of rapamycin; ER, endoplasmic reticulum; AMPK, AMP kinase; LVAD, left ventricular assist device; HK, hexokinase; TSC, or tuberous sclerosis complex, is composed of TSC1 (hamartin) and TSC2 (tuberin).
Paper: Glucose Regulation of Load‐Induced mTOR Signaling and ER Stress in Mammalian Heart. Shiraj Sen, et al. J Am Heart Assoc. 2013 Jun;2(3):e004796. PMC3698799, F12
Pathway figure: Proposed mechanism by which G6P accumulation regulates load‐induced mTOR activation and ER stress
